Organism: Homo sapiens
Source: CollecTRI
Content: signed transcription factor to target gene interactions collected from curated and text-mined resources

Activated targets (3):
- HIF1A (hypoxia inducible factor 1 subunit alpha): ExTRI, NTNU curated, TRRUST; PMID 21258402
- DNASE2B (deoxyribonuclease 2 beta): ExTRI, NTNU curated, SIGNOR, TRRUST; PMID 23507146
- RAD51 (RAD51 recombinase): ExTRI, NTNU curated, TRRUST; PMID 22587838

Repressed targets (4):
- ABCC3 (ATP binding cassette subfamily C member 3): ExTRI, NTNU curated; PMID 17196161
- HSF2 (heat shock transcription factor 2): ExTRI, NTNU curated; PMID 21792930
- LIF (LIF interleukin 6 family cytokine): GEREDB; PMID 16306048
- VIM (vimentin): ExTRI, GEREDB, NTNU curated; PMID 19628735

Targets with no sign in the literature, counted as activated by default (4):
- CRYAB (crystallin alpha B): ExTRI, NTNU curated; PMID 23264262
- CRYGC (crystallin gamma C): ExTRI, NTNU curated, TRRUST; PMID 19250318
- HSP90AA1 (heat shock protein 90 alpha family class A member 1): GEREDB; PMID 8972228
- HSPB1 (heat shock protein family B (small) member 1): ExTRI, GEREDB, NTNU curated; PMID 20620219, 8972228

Transcription factor: HSF4 (heat shock transcription factor 4)
